L-leucine biosynthesis in Neisseria gonorrhoeae

Class: Amino-acid biosynthesis

Sub-pathway: L-leucine from 3-methyl-2-oxobutanoate
Step 2 of 4: 3-isopropylmalate dehydratase small subunit, gene leuD, UniProt Q50974, EC 4.2.1.33
  (2R,3S)-3-isopropylmalate = (2S)-2-isopropylmalate [RHEA:32287]
  Function: Catalyzes the isomerization between 2-isopropylmalate and 3-isopropylmalate, via the formation of 2-isopropylmaleate.
